2'-N,N-dihydroxy-nocardicin c (cpd31443) in ModelSEED biochemistry

formula C23H25N4O10, charge -1, mass 517.471; SMILES [NH3+][C@H](CCOc1ccc([C@H](C(=O)N[C@H]2CN([C@@H](C(=O)[O-])c3ccc(O)cc3)C2=O)N(O)O)cc1)C(=O)[O-]; InChIKey RVRAGZFNIPPIHR-FCGDIQPGSA-M

MetaCyc CPD-19208

Formed in:
- O2 + 2 H+ + 2 Reduced-ferredoxins + 2'-N-hydroxy-nocardicin c <=> H2O + 2 Oxidized-ferredoxins + 2'-N,N-dihydroxy-nocardicin c (rxn46331)
Consumed in:
- 2'-N,N-dihydroxy-nocardicin c => H2O + Nocardicin A (rxn44902)